Curated chemical-gene interactions, Comparative Toxicogenomics Database
Organism: Homo sapiens

The compound results in increased activity of protein:
- TLR4 (PMID 19833175)

Interactions in context:
- 17-(dimethylaminoethylamino)-17-demethoxygeldanamycin inhibits the reaction [the compound results in increased activity of TLR4 protein] (PMID 19833175)
- Lipopolysaccharides inhibits the reaction [the compound results in increased activity of TLR4 protein] (PMID 19833175)

Compound: morphine-3-glucuronide (MeSH C018108)
